EC 1.1.1.415: noscapine synthase (BRENDA)
Synonyms: NOS, SDR1, short-chain dehydrogenase/reductase
MetaCyc pathways: noscapine biosynthesis

Chen, X.; Facchini, P.J. Short-chain dehydrogenase/reductase catalyzing the final step of noscapine biosynthesis is localized to laticifers in opium poppy (2014), Plant J., 77, 173-184 .
Organisms: Papaver somniferum
Protein: SDR1 (I3PLR3)
Natural substrates and products: narcotine hemiacetal + NAD+ -> noscapine + NADH + H+ (the enzyme catalyses the last step in the biosynthesis of the isoquinoline alkaloid noscapine)
Substrates and products: narcotine hemiacetal + NAD+ <=> noscapine + NADH + H+ (the enzyme exhibits higher catalytic efficiency with NAD+ as the cofactor compared with NADP+); narcotine hemiacetal + NADP+ <=> noscapine + NADPH + H+ (the enzyme exhibits higher catalytic efficiency with NAD+ as the cofactor compared with NADP+); noscapine + NADH + H+ <=> narcotine hemiacetal + NAD+; noscapine + NADPH + H+ <=> narcotine hemiacetal + NADP+
Cofactors: NAD+ (the enzyme exhibits higher catalytic efficiency with NAD+ as the cofactor compared with NADP+)
KM: 0.0209 mM for narcotine hemiacetal (cofactor NAD+, pH 8.0, 30°C); 0.0331 mM for NAD+ (pH 8.0, 30°C); 0.268 mM for narcotine hemiacetal (cofactor NADP+, pH 8.0, 30°C); 1.249 mM for NADP+ (pH 8.0, 30°C)
kcat: 0.54 s-1 for NAD+ (pH 8.0, 30°C); 0.59 s-1 for narcotine hemiacetal (pH 8.0, 30°C, cofactor NAD+); 1.69 s-1 for narcotine hemiacetal (pH 8.0, 30°C, cofactor NADP+); 1.73 s-1 for NADP+ (pH 8.0, 30°C)
kcat/KM: 1.38 mM-1 s-1 for NADP+ (pH 8.0, 30°C); 6.296 mM-1 s-1 for narcotine hemiacetal (cofactor NADP+, pH 8.0, 30°C); 16.24 mM-1 s-1 for NAD+ (pH 8.0, 30°C); 28.097 mM-1 s-1 for narcotine hemiacetal (cofactor NAD+, pH 8.0, 30°C)
Function: malfunction (suppression of NOS transcript levels in opium poppy plants subjected to virus-induced gene silencing results in a corresponding reduction in the accumulation of noscapine and an increase in narcotinehemiacetal levels in the latex); metabolism (the enzyme catalyses the last step in the biosynthesis of the isoquinoline alkaloid noscapine)
Source tissue: flower bud (intermediate level); laticifer; leaf (intermediate level); root (least abundant in roots); stem (NOS transcripts are detected in all opium poppy organs, but are most abundant in stems)
Molecular weight: 42000 Da
Cloning: expressed in Escherichia coli

Li, Y.; Li, S.; Thodey, K.; Trenchard, I.; Cravens, A.; Smolke, C. Complete biosynthesis of noscapine and halogenated alkaloids in yeast (2018), Proc. Natl. Acad. Sci. USA, 115, E3922-E3931 .
Organisms: Papaver somniferum
Protein: SDR1 (I3PLR3)
Natural substrates and products: narcotine hemiacetal + NAD+ -> noscapine + NADH + H+
Cloning: Saccharomyces cerevisiae CSY1060 and CSY1061 strains are used as the base strain for construction of the de novo noscapine biosynthetic strains
Application: synthesis (complete biosynthesis of noscapine and halogenated alkaloids in yeast and optimizing noscapine production toward scalable manufacturing. Engineered strain contains 25 heterologous plant, bacteria, and mammalian genes and 6 mutant or overexpressed yeast genes. The noscapine biosynthetic pathway incorporates seven endomembrane-localized plant enzymes, highlighting the ability of the yeast to functionally express and properly localize large numbers of heterologous enzymes into the endoplasm reticulum. Noscapine titers were improved by 18000fold (to low mg/l levels) via a combination of enzyme engineering, pathway and strain engineering, and fermentation optimization. Microbial fermentation can be used to produce halogenated alkaloid derivatives, which can ultimately serve as potential drug leads, through feeding amino acid derivatives to strains)
Names used: SDR1; short-chain dehydrogenase/reductase